guanosine nucleotides degradation I (MetaCyc pathway; reactions matched in BKMS-react)

-  (EC 3.1.3); alkaline phosphatase (EC 3.1.3.1) [Homo sapiens ALPP, ALPI, ALPG, ALPL; Mus musculus Iap, Alpg, Alpl; Saccharomyces cerevisiae S288C PHO8; Escherichia coli K-12 phoA; Bacillus subtilis subsp. subtilis str. 168 phoB, phoA, phoD]; acid phosphatase (EC 3.1.3.2) [Homo sapiens ACP7, ACP5, ACP1, ACP2, ACP3; Mus musculus Acp7, Acp5, Acp1, Acp2, Acp3; Saccharomyces cerevisiae S288C PHO3, PHO5, PHO11, PHO12, DIA3, LTP1; Escherichia coli K-12 aphA; Arabidopsis thaliana PAP10, PAP11, PAP12, PAP13, PAP15, PAP17, PAP18, PAP19, PAP20, PAP21, PAP22, PAP23]; inositol-phosphate phosphatase (EC 3.1.3.25) [Homo sapiens IMPA1, IMPA2; Mus musculus Impa1, Impa2; Saccharomyces cerevisiae S288C INM1, INM2; Escherichia coli K-12 suhB; Arabidopsis thaliana HISN7, IMPL1, VTC4; Bacillus subtilis subsp. subtilis str. 168 suhB]; 5'-nucleotidase (EC 3.1.3.5) [Homo sapiens NT5C1A, NT5C1B, NT5C3A, NT5C3B, NT5C2, NT5E, ACP3; Mus musculus Nt5c1a, Nt5c1b, Nt5c3a, Nt5c3b, Nt5c2, Nt5e, Acp3; Saccharomyces cerevisiae S288C SMN1; Escherichia coli K-12 nagD, surE, ushA, yjjG, yrfG; Bacillus subtilis subsp. subtilis str. 168 yfkN, suhB, yutF]; 3'-nucleotidase (EC 3.1.3.6) [Escherichia coli K-12 cpdB, surE; Bacillus subtilis subsp. subtilis str. 168 yfkN]; 5'-deoxynucleotidase (EC 3.1.3.89) [Homo sapiens NT5C1A, NT5E, HDDC2; Mus musculus Nt5c1a, Nt5e, Hddc2; Saccharomyces cerevisiae S288C YBR242W, YGK1; Escherichia coli K-12 yfbR]; exopolyphosphatase (EC 3.6.1.11) [Saccharomyces cerevisiae S288C PPN1, PPX1; Escherichia coli K-12 ppx, surE]: guanosine monophosphate + H2O = guanosine + phosphate
   note: natural substrates
   ids: KEGG R01227; MetaCyc RXN-7609; SABIO-RK 186; BRENDA BS401104
- guanosine deaminase (EC 3.5.4.15) [Arabidopsis thaliana GSDA]: guanosine + H2O = xanthosine + NH3
   note: natural substrates
   ids: KEGG R02145; MetaCyc GUANOSINE-DEAMINASE-RXN; BRENDA BR22736
- purine nucleosidase (EC 3.2.2.1) [Arabidopsis thaliana NSH3]; inosine nucleosidase (EC 3.2.2.2) [Arabidopsis thaliana NSH3, URH1, URH2]; uridine nucleosidase (EC 3.2.2.3) [Saccharomyces cerevisiae S288C URH1; Arabidopsis thaliana URH1, URH2]; ribosylpyrimidine nucleosidase (EC 3.2.2.8) [Escherichia coli K-12 rihB]: xanthosine + H2O = D-ribose + xanthine
   note: natural substrates
   ids: KEGG R02143; MetaCyc RXN0-363; BRENDA BS214506
- xanthine dehydrogenase (EC 1.17.1.4) [Homo sapiens XDH; Mus musculus Xdh; Escherichia coli K-12 xdhA, xdhB; Arabidopsis thaliana XDH1, XDH2; Bacillus subtilis subsp. subtilis str. 168 pucA, pucC, pucD, pucE]; xanthine oxidase (EC 1.17.3.2) [Homo sapiens XDH; Mus musculus Xdh]: xanthine + NAD+ + H2O = urate + NADH + H+
   note: natural substrates
   ids: KEGG R02103; MetaCyc RXN0-901; SABIO-RK 196; BRENDA BR48027
Gene names in square brackets are Swiss-Prot proteins with that EC number.